microRNA: hsa-miR-296-3p
Species: Homo sapiens
Database: miRTarBase
Content: experimentally tested microRNA to target interactions; genes are those of the organism named

Repressed targets with strong evidence (9):
- CDH1 (cadherin 1): Luciferase reporter assay, Western blotting, qRT-PCR (site UUGGAGAAAAAAAUCAACCCUG); PMID 31672157
- CTNNBIP1 (catenin beta interacting protein 1): Luciferase reporter assay, qRT-PCR, Western blotting (site CAGCUACAACCCUA); PMID 32323769
- CX3CR1 (C-X3-C motif chemokine receptor 1): Luciferase reporter assay, qRT-PCR, Western blot; PMID 27186308
- DDHD2 (DDHD domain containing 2): Immunoprecipitaion (IP), Luciferase reporter assay, qRT-PCR, Western blotting; PMID 33479208
- GRINA (glutamate ionotropic receptor NMDA type subunit associated protein 1): CLASH, luciferasereporterassay, westernblotting, qrt-pcr (site UUUGCCUCUCAGCCGGGGGCCCU); PMID 32657216
- ICAM1 (intercellular adhesion molecule 1): Flow, Immunohistochemistry, Luciferase reporter assay, qRT-PCR, Western blot; PMID 24263102
- KCNH1 (potassium voltage-gated channel subfamily H member 1): Luciferase reporter assay, qRT-PCR, Western blot (site AGAGACAGAUACCUCCAACCCUG, AGAGACAGAUACCUCUCCCAACG); PMID 22999387
- MSL2 (MSL complex subunit 2): Luciferase reporter assay, Western blotting, qRT-PCR (site agauaauggaggagUAACCCUa); PMID 34899909
- STAT5A (signal transducer and activator of transcription 5A): Immunoprecipitaion, Luciferase reporter assay; PMID 26923924

Weak evidence from CLASH, PMID 23622248 (179):
AARS1, ACTMAP, ACTN4, ADGRV1, ARF1, ARHGAP35, ARID1A, ATAT1, BOP1, BRD2, CAPNS1, CCDC184, CCNK, CDC25B, CDKN2A, CHCHD6, CHRM3, CHTF8, CHTOP, CRTAP, CTNNA1, CTSK, CXADR, CYP1A1, DCAF8,
DHRS11, DICER1, DNAJC8, DOCK1, EDF1, EEF1A1, EEF2, EEIG1, EGLN1, EIF5A, ELP1, ERCC1, ERO1A, ETV6, FAT3, FBXL16, FGFR1, GAPDH, GLUL, GPI, H2BC17, H2BC18, H2BC21, H2BC4, H2BC5,
HECTD4, HES1, HIF1AN, HIPK2, HLA-E, HMGA1, HOXA6, HSP90AB1, HSPA1B, IRF1, ITSN1, KAT6A, KDM2A, KDM5B, LGALS3BP, LMNA, LRP3, LTAP1, LYPLA2, MACF1, MAP1S, MAPK7, MAPK8IP2, MARS1, MCM10,
MIEF1, MLEC, MLF2, MLH3, MPP2, MT-ATP6, MT-CO2, MT-CO3, MT-ND2, MT-ND4, MT-ND5, MTA3, NAT14, NDE1, NDST1, NOB1, NOCT, NONO, NOP2, NPM1, NUDC, NUP210, OSBPL9, PBXIP1, PCGF2,
PELI1, PHGDH, PIK3R2, PITPNM2, PKM, PLAGL2, PLCXD1, POGK, POLG, PPP1R1A, PPRC1, PRPF8, PRRC2A, PRRC2B, PSPH, PTMA, PTMS, PTP4A2, PUM1, RACK1, RAPGEFL1, RBM20, RNF6, RPAP1, RPF1,
RPL27A, RPL8, RPLP1, RPRD2, RPUSD3, SATB1, SBF1, SCN1B, SEC24B, SEC63, SENP3, SERTAD2, SET, SETDB1, SF3B4, SH3GL1, SH3RF1, SHROOM2, SLC25A1, SLC7A5, SMARCAL1, SNRPC, SNRPD2, SPATS2, SPI1,
SPINDOC, SRCAP, SUPT16H, TBC1D20, TLE3, TMEM63B, TMX2, TOMM22, TSC2, TTC12, TTL, TTLL12, TUBA1B, TUBA1C, TXN2, UBC, UBR4, VARS1, VCP, VMP1, ZBED1, ZBTB22, ZC3H7B, ZFHX4, ZMAT5,
ZNF20, ZNF219, ZNF703, ZNF777

Weak evidence from HITS-CLIP, PMID 19536157 (4):
IL20RB, PYGO1, FZR1, LSAMP

Weak evidence from HITS-CLIP, PMID 23313552 (4):
FKBP15, TRIOBP, ZNF253, ZNF594

Weak evidence from HITS-CLIP, PMID 23824327 (5):
- SEPTIN7 (septin 7)
- SLC22A6 (solute carrier family 22 member 6)
- VSIG10 (V-set and immunoglobulin domain containing 10)
- TMEM233 (transmembrane protein 233)
- NXPE1 (neurexophilin and PC-esterase domain family member 1)

Weak evidence from HITS-CLIP, PMID 27418678 (2):
- MAP2K2 (mitogen-activated protein kinase kinase 2)
- TRABD2A (TraB domain containing 2A)

Weak evidence from PAR-CLIP, PMID 20371350 (5):
COX6B1, SMC4, TCERG1, ZNF286B, ZNF99

Weak evidence from PAR-CLIP, PMID 21572407 (8):
ISG20L2, NAA30, ZNF266, ZNF117, ZNF780B, ZNF844, HAND1, CA8

Weak evidence from PAR-CLIP, PMID 22012620 (1):
- ZNF621 (zinc finger protein 621)

Weak evidence from PAR-CLIP, PMID 22100165 (1):
- OIT3 (oncoprotein induced transcript 3)

Weak evidence from PAR-CLIP, PMID 22291592 (1):
ANKRD52

Weak evidence from PAR-CLIP, PMID 23446348 (12):
FKBP14 GPR157 MSRB1 NOM1 PHC3 SHROOM4 TRMO ZNF268 ZNF394 ZNF440 ZNF732 ZNF791

Weak evidence from PAR-CLIP, PMID 23592263 (12):
GBA2, HILPDA, HNRNPUL1, KCTD21, KMT2D, MARK2, MAZ, MT2A, SSPN, STEAP3, TFAP2A, ZNF138

Weak evidence from PAR-CLIP, PMID 24398324 (5):
ZNF487, ZNF667, ZNF669, ZNF781, ZNF788P

Weak evidence from PAR-CLIP, PMID 26701625 (12):
- CRCP (CGRP receptor component)
- ASB16 (ankyrin repeat and SOCS box containing 16)
- LARP1 (La ribonucleoprotein 1, translational regulator)
- CASTOR2 (cytosolic arginine sensor for mTORC1 subunit 2)
- B4GALT2 (beta-1,4-galactosyltransferase 2)
- FBXW7 (F-box and WD repeat domain containing 7)
- FOSL1 (FOS like 1, AP-1 transcription factor subunit)
- ZBTB7A (zinc finger and BTB domain containing 7A)
- GAN (gigaxonin)
- ITM2C (integral membrane protein 2C)
- ESYT1 (extended synaptotagmin 1)
- TMEM54 (transmembrane protein 54)

Weak evidence from PAR-CLIP, PMID 27292025 (1):
- TRMT112 (tRNA methyltransferase activator subunit 11-2)
